Data on one enzyme class from the literature (BRENDA)
Reaction: ATP + L-rhamnulose = ADP + L-rhamnulose 1-phosphate

Natural substrates and products:
- ATP + L-rhamnulose -> ADP + L-rhamnulose 1-phosphate; Salmonella enterica subsp. enterica serovar Typhimurium, Escherichia coli, Escherichia coli B / ATCC 11303 [Akhy 1984, Wilson 1957, Fessner 1992]
- ATP + L-rhamnulose -> ADP + L-rhamnulose 1-phosphate (involved in metabolism of L-rhamnulose by a respiration-coupled transport system); Arthrobacter pyridinolis [Levinson 1976]

Substrates and products:
- no substrates: L-rhamnose, L-fucose; Thermotoga maritima MSB8 [Wen 2016]
- ATP + D-psicose -> ADP + D-psicose 1-phosphate; Escherichia coli [Fessner 1992]
- ATP + D-ribulose -> ADP + D-ribulose 1-phosphate; Escherichia coli [Fessner 1992]
- ATP + D-sorbose -> ADP + D-sorbose 1-phosphate; Escherichia coli [Fessner 1992]
- ATP + L-fructose -> ADP + L-fructose 1-phosphate; Escherichia coli [Fessner 1992, Grueninger 2006]
- ATP + L-fuculose -> ADP + L-fuculose 1-phosphate; Escherichia coli [Fessner 1992]
- ATP + L-fuculose -> ADP + L-fuculose 1-phosphate (81.3% of the activity with L-rhamnulose); Thermotoga maritima MSB8 [Wen 2016]
- ATP + L-rhamnulose -> ADP + L-rhamnulose 1-phosphate; Arthrobacter pyridinolis, Escherichia coli, Thermotoga maritima MSB8 [Levinson 1976, Grueninger 2006, Wen 2016]
- ATP + L-rhamnulose -> ADP + L-rhamnulose 1-phosphate (relatively broad tolerance for structural modifications of its natural substrate L-rhamnulose, requiring only absolute (3R)-stereochemistry for activity but allowing for inversion, (de)oxygenation or substitution at the remaining position); Escherichia coli [Badia 1989]
- ATP + L-tagatose -> ADP + L-tagatose 1-phosphate; Escherichia coli [Fessner 1992]
- ATP + L-xylulose -> ADP + L-xylulose 1-phosphate; Escherichia coli [Fessner 1992]

Cofactors:
- ATP; Escherichia coli [Grueninger 2006]

KM:
- 0.2 mM for L-rhamnulose; Escherichia coli [Fessner 1992]
- 1 mM for L-xylulose; Escherichia coli [Fessner 1992]
- 11 mM for D-ribulose; Escherichia coli [Fessner 1992]
- 20 mM for D-psicose; Escherichia coli [Fessner 1992]
- 21 mM for L-tagatose; Escherichia coli [Fessner 1992]
- 26 mM for D-sorbose; Escherichia coli [Fessner 1992]
- 3 mM for L-Fructose; Escherichia coli [Fessner 1992]
- 3 mM for L-Fuculose; Escherichia coli [Fessner 1992]

Specific activity:
- 0.0047 µmol/min/mg (rhamnulosekinase activity in crude extract of strain SL23); Arthrobacter pyridinolis [Levinson 1976]

Subunits:
- x * 52000 + x * 54000, SDS-PAGE; Escherichia coli [Badia 1989]
- monomer (1 * 52000, gel filtration); Escherichia coli [Grueninger 2006]

Molecular weight:
- 52000 Da (gel filtration); Escherichia coli [Grueninger 2006]
- 52000 Da (x * 52000 + x * 54000, SDS-PAGE); Escherichia coli [Badia 1989]
- 54000 Da (x * 52000 + x * 54000, SDS-PAGE); Escherichia coli [Badia 1989]
- 54110 Da (calculated from amino acid sequence); Escherichia coli [Grueninger 2006]

pH optimum:
- 8.5 (assay at); Arthrobacter pyridinolis [Levinson 1976]

Temperature optimum:
- 22 °C (assay at room temperature); Arthrobacter pyridinolis [Levinson 1976]
- 37 °C (assay at); Escherichia coli [Wilson 1957]

Organic solvents:
- 2-mercaptoethanol (incubation over more than 5 h in fresh 20 mM 2-mercaptoethanol does not change the activity); Escherichia coli [Grueninger 2006]
- dithiothreitol (incubation over more than 5 h in fresh 25 mM dithiothreitol does not change the activity); Escherichia coli [Grueninger 2006]

Crystal structure:
- hanging drop and sitting drop vapour diffusion methods using 17% (w/v) PEG 8000 and 120 mM LiCl; Escherichia coli [Grueninger 2006]
- the structure of the enzyme in a ternary complex with its substrates ADP and L-rhamnulose is determined at 1.55 A resolution. 0.209. The result is compared with the lower resolution structure of a corresponding complex containing L-fructose instead of L-rhamnulose. In light of the two established sugar positions and conformations, a number of rare sugars is modeled into the active center of L-rhamnulose kinase and the model structures are compared with the known enzymatic phosphorylation rates; Escherichia coli [Grueninger 2007]

Cloning:
- expressed in Escherichia coli strain JM105; Escherichia coli [Grueninger 2006]
- overexpression in Escherichia coli; Escherichia coli [Badia 1989]

Purification:
- DEAE-Sepharose column chromatography and Superdex 200 gel filtration; Escherichia coli [Grueninger 2006]

Application:
- synthesis (production of L-Rhamnulose (6-deoxy-L-arabino-2-hexulose) and L-fuculose (6-deoxy-L-lyxo-2-hexulose) from L-rhamnose and L-fucose. First, isomerization of L-rhamnose to L-rhamnulose, or L-fucose to L-fuculose is combined with a targeted phosphorylation reaction catalyzed by L-rhamnulose kinase (RhaB). The by-products (ATP and ADP) are selectively removed by silver nitrate precipitation method. In the second step, the phosphate group is hydrolyzed to produce L-rhamnulose or L-fuculose with purity exceeding 99% in more than 80% yield); Thermotoga maritima MSB8 [Wen 2016]

Enzyme: EC 2.7.1.5: rhamnulokinase.
Class: Transferases > Transferring phosphorus-containing groups > Phosphotransferases with an alcohol group as acceptor
Synonyms: kinase, rhamnulo-(phosphorylating), L-rhamnulokinase, L-rhamnulose kinase, RhaB, rhamnulose kinase, RhuK
MetaCyc pathways: D-arabinose degradation II; L-rhamnose degradation I
BRENDA pathways: degradation of hexoses
KEGG pathways: Fructose and mannose metabolism; Microbial metabolism in diverse environments; Pentose and glucuronate interconversions
Protein:
- Arthrobacter pyridinolis, Escherichia coli, Escherichia coli B / ATCC 11303, Thermotoga maritima MSB8 [Levinson 1976, Wilson 1957, Fessner 1992, Wen 2016]
- K-12; Escherichia coli [Badia 1989]
- rhamnulokinase is induced by growth on L-rhamnose; Salmonella enterica subsp. enterica serovar Typhimurium [Akhy 1984]
- rhaB (P32171); Escherichia coli [Grueninger 2006, Grueninger 2007]
Names used:
- L-rhamnulose kinase; Escherichia coli [Grueninger 2006, Grueninger 2007]
- RhaB; Thermotoga maritima MSB8 [Wen 2016]
- RhuK; Escherichia coli [Grueninger 2006, Grueninger 2007]

References:
[Levinson 1976] Levinson, S.L.; Krulwich, T.A. Metabolism of L-rhamnose in Arthrobacter pyridinolis (1976), J. Gen. Microbiol., 95, 277-286.
[Akhy 1984] Akhy, M.T.; Brown, C.M.; Old, D.C. L-Rhamnose utilization in Salmonella typhimurium (1984), J. Appl. Bacteriol., 56, 269-274.
[Badia 1989] Badia, J.; Baldoma, L.; Aguilar, J.; Boronat, A. Identification of the rhaA, rhaB and rhaD gene products from Escherichia coli K-12 (1989), FEMS Microbiol. Lett., 65, 253-258.
[Wilson 1957] Wilson, D.M.; Ajl, S. Metabolism of L-rhamnose by Escherichia coli. II. The phosphorylation of L-rhamnulose (1957), J. Bacteriol., 73, 415-420.
[Fessner 1992] Fessner, W.D.; Badia, J.; Eyrisch, O.; Schneider, A.; Sinerius, G. Enzymatic synthesis of rare ketose 1-phosphates (1992), Tetrahedron Lett., 33, 5231-5234.
[Grueninger 2006] Grueninger, D.; Schulz, G.E. Structure and reaction mechanism of L-rhamnulose kinase from Escherichia coli (2006), J. Mol. Biol., 359, 787-797.
[Grueninger 2007] Grueninger, D.; Schulz, G.E. Substrate spectrum of L-rhamnulose kinase related to models derived from two ternary complex structures (2007), FEBS Lett., 581, 3127-3130.
[Wen 2016] Wen, L.; Zang, L.; Huang, K.; Li, S.; Wang, R.; Wang, P. Efficient enzymatic synthesis of L-rhamnulose and L-fuculose (2016), Bioorg. Med. Chem. Lett., 26, 969-972.